Organism: Escherichia coli K-12 MG1655
Source: EcoCyc 27.1

Reactions in order:
1. H+ + H2O + cytidine => uridine + ammonium (EC 3.5.4.5)
   enzyme: cytidine deaminase, encoded by cdd (b2143); cofactors: Zn2+; inhibited by pyrimidin-2-one-ribonucleoside (competitive), 5-fluoropyrimidin-2-one-ribonucleoside (competitive), 5-(chloromercuri)cytidine, 5-mercuriocytidine, mersalyl acid; Km cytidine 220 µM; evidence: experimental, PMID 6386818, 6386817, 4202859, 3910086, 2651432, 2692708, 1567863, 8204580, 7703234, 8547277, 9477944, 9718310, 10493793, 10933791, 11560484, 11900535. Note: The enzyme was first detected in E. coli strain 15 [PMID 15421968] and characterized from E. coli B [PMID 4944311, 4944312, 1090298, 6758781, 6386817]. The sequences of the E. coli K-12 and B REL606 enzymes are 100% identical.
2. phosphate + uridine <=> α-D-ribose-1-phosphate + uracil (EC 2.4.2.2, 2.4.2.3)
   enzyme: uridine phosphorylase, encoded by ppnP (b0391); evidence: experimental, PMID 27941785
   enzyme: uridine phosphorylase, encoded by udp (b3831); cofactors: K+; inhibited by α-D-ribose-1-phosphate (competitive), ATP, an acyclonucleoside analogue (competitive), phosphate (competitive), a benzylacyclouridine (competitive), uracil (competitive), phosphate, uracil, uridine (competitive); Km 5'-deoxyuridine 180 µM, thymidine 270 µM, 2'-deoxyuridine 133 µM, uridine 80 µM, α-D-ribose-1-phosphate 1400 µM, uracil 240 µM, uridine 150 µM, phosphate 7300 µM; kcat 5'-deoxyuridine 11 /s, thymidine 5 /s, 2'-deoxyuridine 14 /s, uridine 98 /s; evidence: experimental, PMID 16751, 7730307, 15003451, 15115774, 20364833, 28917600, 27846376, 11812223. Note: Purified enzyme was also obtained from E. coli strains E-26 [PMID 12997187], B-96 [PMID 769833, 6789872] and B [PMID 6356978, 6357095, 3519310, 2954322, 2205199].  Udp is able to hydrolyze 5-fluorouridine to 5-fluorouracil and ribose [PMID 20364833]. Catalytic activities and kinetic data using a set of modified nucleosides have been obtained [PMID 27846376].
3. α-D-ribose-1-phosphate <=> D-ribose 5-phosphate (EC 5.4.2.7)
   enzyme: α-D-ribose 1,5-phosphomutase, encoded by deoB (b4383); cofactors: Mn2+; inhibited by Fe3+, phosphate, sulfate, Fe2+, Ca2+, Zn2+, Cd2+, Cu2+; Km α-D-ribose-1-phosphate 43 µM; evidence: experimental, PMID 4992818, 1089430

Genes (4): cdd, ppnP, udp, deoB

This is the pathway pyrimidine ribonucleosides degradation

Identifier: PWY0-1295
Pathway class: Pyrimidine Ribonucleosides Degradation
Linked pathways: uridine -> H+ [out] + uridine [out] => H+ [in] + uridine [in]; cytidine -> H+ [out] + cytidine [out] => H+ [in] + cytidine [in]; D-ribose 5-phosphate -> pentose phosphate pathway (non-oxidative branch) I
Evidence: experimental

Summary:
E. coli can use both naturally occurring pyrimidine ribonucleosides (cytidine and uridine) as total sources of carbon and energy. Uridine is cleaved by a phosphorylase yielding uracil and D-ribose-1-phosphate, which, after being converted to D-ribose-5-phosphate by a mutase that also can utilize D-deoxyribose-1-phosphate as a substrate, enters central metabolism through the nonoxidative branch of the pentose phosphate pathway. In contrast, E. coli lacks a phosphorylase capable of cleaving cytidine. This nucleoside must be deaminated (thereby yielding uridine) before it can be cleaved.

The amino nitrogen of cytidine, but not the ring-nitrogen of uracil, generated as a by-product of this pathway, can serve as a total nitrogen source for E. coli over its entire temperature range of growth. However, this ring nitrogen does become available to serve as a total nitrogen source at room temperature via a pathway encoded by genes in the rut operon [PMID 16540542]. 

Review: Linn, E.C.C. Dissimilatory Pathways for Sugars, Polyols, and Carboxylates. E. coli and Salmonella, F.C. Neidhardt, Ed.
